# B3galnt1, beta-1,3-N-acetylgalactosaminyltransferase 1 (globoside blood group) (Rattus norvegicus)

Lipid-related gene in the LIPID MAPS Proteome Database (LMP013325). Gene ID 310508. UniProt Q6AY39.

Synonyms: B3galt3;
Alternate names: UDP-GalNAc:beta-1,3-N-acetylgalactosaminyltransferase 1; b3Gal-T3; beta3GalT3; beta3Gal-T3; beta-3-Gx-T3; beta-3-GalNAc-T1; beta-1,3-GalNAc-T1; beta-1,3-GalTase 3; globoside synthase; beta-1,3-galactosyltransferase 3; UDP-Gal:betaGlcNAc beta 1,3-galactosyltransferase, polypeptide 3; UDP-GalNAc:betaGlcNAc beta 1,3-galactosaminyltransferase, polypeptide 1; galactosylgalactosylglucosylceramide beta-D-acetyl-galactosaminyltransferase; UDP-N-acetylgalactosamine:globotriaosylceramide beta-1,3-N-acetylgalactosaminyltransferase;
Map Location: 2q32
EC Number: 2.4.1.79
Catalytic Activity: UDP-N-acetyl-alpha-D-galactosamine + alpha-D- galactosyl-(1->4)-beta-D-galactosyl-(1->4)-beta-D-glucosyl- (1<->1)-ceramide = UDP + N-acetyl-beta-D-galactosaminyl-(1->3)- alpha-D-galactosyl-(1->4)-beta-D-galactosyl-(1->4)-beta-D- glucosyl-(1<->1)-ceramide.
Cofactor: Name=Mg(2+); Xref=ChEBI:CHEBI:18420; Evidence= ;
Function: Transfers N-acetylgalactosamine onto globotriaosylceramide
Pathway: Protein modification; protein glycosylation.
Similarity: Belongs to the glycosyltransferase 31 family
Subcellular Location: Golgi apparatus membrane ; Single-pass type II membrane protein .
KEGG pathways: Glycosphingolipid biosynthesis - globo series; Glycosphingolipid biosynthesis, globo-series, LacCer => Gb4Cer; Metabolic pathways
GO function: galactosylgalactosylglucosylceramide beta-D-acetylgalactosaminyltransferase activity (IEA); UDP-galactose:beta-N-acetylglucosamine beta-1,3-galactosyltransferase activity (IEA)
GO process: oligosaccharide biosynthetic process (IEA); protein glycosylation (IEA)
GO component: Golgi apparatus (IEA); integral component of membrane (IEA)
Domains: Glycosyl transferase, family 31